NH3 transport in Acinetobacter baumannii ATCC 19606 = CIP 70.34 = JCM 6841
Subsystem of Curated model of A. baumannii ATCC 19606 (BioModels MODEL2406250008), a genome-scale metabolic model of Acinetobacter baumannii ATCC 19606 = CIP 70.34 = JCM 6841. It holds 1 reaction.

reaction | equation | compartment | EC | gene rule | PMID
R949: Ammonia permease | External Ammonia [extracellular] <-> Ammonia [cytoplasm] | several | 4.4.1.1 | - | -